1,2-(9Z,12Z-octadecadienoyl)-sn-glycero-3-phospho-(1'-myo-inositol) (cpd25178) in ModelSEED biochemistry

formula C45H78O13P, charge -1, mass 858.0; SMILES CCCCC/C=C\C/C=C\CCCCCCCC(=O)OC[C@H](COP(=O)([O-])O[C@@H]1[C@H](O)[C@H](O)[C@@H](O)[C@H](O)[C@H]1O)OC(=O)CCCCCCC/C=C\C/C=C\CCCCC; InChIKey JTPRPYYVVJBCFF-KCTNQGFXSA-M

Synonyms: (2R)-2,3-bis[(9Z,12Z)-octadeca-9,12-dienoyloxy]propyl (1S,2R,3R,4S,5S,6R)-2,3,4,5,6-pentahydroxycyclohexyl phosphate; 1,2-di(9Z,12Z)-octadecadienoyl-sn-glycero-3-phospho-1D-myo-inositol(1-); 1,2-di-(9Z,12Z)-octadecadienoyl-sn-glycero-3-phospho-1D-myo-inositol; 1,2-dilinoleoyl-phosphatidylinositol(1-); 1-18:2-2-18:2-phosphatidylinositol; 18:2(omega-6)/18:2(omega-6) PtdIns(1-); 18:2-18:2-PI; PI 18:2(omega-6)/18:2(omega-6)(1-)

MetaCyc CPD-8328; ChEBI 77165

Formed in:
- H2O [inside] + ATP [inside] + 1,2-(9Z,12Z-octadecadienoyl)-sn-glycero-3-phospho-(1'-myo-inositol) [inside] => ADP [inside] + Phosphate [inside] + H+ [inside] + 1,2-(9Z,12Z-octadecadienoyl)-sn-glycero-3-phospho-(1'-myo-inositol) [outside] (rxn18265, EC 3.6.3.1)
Consumed in:
- ATP + 1,2-(9Z,12Z-octadecadienoyl)-sn-glycero-3-phospho-(1'-myo-inositol) <=> ADP + H+ + 1,2-di(9Z,12Z)-octadecadienoyl-sn-glycero-3-phospho-1D-myo-inositol 5-phosphate (rxn51163)